MNXR165131: reaction in the MetaNetX namespace

Reaction: diphosphate + AMP + 8-phenyldecanoyl-CoA = ATP + CoA + 10-phenyldecanoate
Mass and charge balanced.
Compounds:
- diphosphate (MNXM11; chebi:33019), HO7P2, charge -3, SMILES [H]OP(=O)([O-])OP(=O)([O-])[O-]
- AMP (MNXM728294; chebi:456215), C10H12N5O7P, charge -2, SMILES NC1=NC=NC2=C1N=CN2[C@@H]1O[C@H](COP(=O)([O-])[O-])[C@@H](O)[C@H]1O
- 8-phenyldecanoyl-CoA (MNXM819545; metacycM:CPD-22513), C37H54N7O17P3S, charge -4, SMILES CC(C)(COP(=O)([O-])OP(=O)([O-])OC[C@H]1O[C@@H](N2C=NC3=C2N=CN=C3N)[C@H](O)[C@@H]1OP(=O)([O-])[O-])[C@@H](O)C(=O)NCCC(=O)NCCSC(=O)CCCCCCCCCC1=CC=CC=C1
- ATP (MNXM3; chebi:30616), C10H12N5O13P3, charge -4, SMILES NC1=NC=NC2=C1N=CN2[C@@H]1O[C@H](COP(=O)([O-])OP(=O)([O-])OP(=O)([O-])[O-])[C@@H](O)[C@H]1O
- CoA (MNXM727276; chebi:57287), C21H32N7O16P3S, charge -4, SMILES CC(C)(COP(=O)([O-])OP(=O)([O-])OC[C@H]1O[C@@H](N2C=NC3=C2N=CN=C3N)[C@H](O)[C@@H]1OP(=O)([O-])[O-])[C@@H](O)C(=O)NCCC(=O)NCCS
- 10-phenyldecanoate (MNXM819541; metacycM:CPD-22509), C16H23O2, charge -1, SMILES O=C([O-])CCCCCCCCCC1=CC=CC=C1
EC numbers: 6.2.1

The same reaction in each source database:
- MetaCyc RXN-20891: 10-phenyldecanoate + ATP + coenzyme A => 8-phenyldecanoyl-CoA + AMP + diphosphate
